FRS3
Type: protein
Organism: Homo sapiens
Identifier: O43559
Protein name: Fibroblast growth factor receptor substrate 3

Curated causal relations that act on it:
- NTRK2 (BDNF/NT-3 growth factors receptor) up-regulates the activity of FRS3 by phosphorylation at Tyr455 (PARSSDSyAVIDLKK), Tyr417 (EPPRQLNyIQVELKG).
  Evidence (PMID 11432792; Homo sapiens): The tyrosine phosphoryla tion of FRS2/SNT2 was stimulated dependently on the TrkB activation. to explore the possibility that tyrosine residues 417 and 455 on FRS2/SNT2 function as the binding sites for Shp2, we coexpressed Y417F or Y455F phenylalanine mutants and the Y417/455F double phenylalanine mutant of Myc/Histagged FRS2/SNT2 with TrkB. The active TrkB induced somewhat reduced tyrosine phosphorylation of all of the phenylalanine mutants of FRS2/SNT2 in comparison with tyrosine phosphorylation of the wild type